Organism: Saccharomyces cerevisiae S288C

## Transport
Pyruvic acid: Cytosol => Mitochondrial Matrix; transporter in Mitochondrial Inner Membrane

## Function
Mediates the uptake of pyruvate into mitochondria.

Enzyme or complex: Mitochondrial pyruvate carrier (Mitochondrial pyruvate carrier 1, MPC1, UniProt P53157)